Normetanephrine
Ovis aries, Comparative Toxicogenomics Database, MeSH D009647

Interactions in context:
- PTGS1 protein results in increased oxidation of and results in increased activity of Normetanephrine (PMID 19374330)
